Pathway figure: Schema of the HER family signaling pathways
Paper: Targeting HER2 in breast cancer: overview of long-term experience. Evan Lantz, et al. Int J Womens Health. 2009;1:155-171. PMC2971717, F1
Possible Homo sapiens genes, matched automatically to the figure's text: EGFR, GRB2, CA1

Caption: Schema of the HER family signaling pathways. The linear pathway whereby each component merely functions as a relay switch is grossly oversimplified. The ultimate cellular response is dependent on a diverse array of signals, which is mediated by receptor cross-talk, feedback loops, and counter-regulatory activities. Following ligand binding, the receptor dimerizes and is then phosphorylated. The Ras pathway is especially complex as the kinase must undergo post-translational modification before it can be activated. Phosphorylated HER2 is linked to the Ras signal transduction pathway by binding to 2 adaptor molecules (Shc) and growth-factor receptor bound protein 2 (GRB2). GRB2 forms a complex with son of sevenless (SoS) which is recruited to the plasma membrane leading to activation of Ras. Extracellular signals are propagated from cell surface to nucleus through dynamic interactions with components located downstream of the receptor including PI3K, Akt, and nuclear factor (NF-κβ). Akt blocks apoptosis by antagonizing a proapoptotic member of the Bcl-2 family, Bad, or upregulating Bcl-XL, an anti-apoptotic member of the Bcl-2 family. Akt can also effect angiogenesis via mTor-induced hypoxia inducible factor-1 alpha (HIF-1α) activation. Other downstream effectors of the Ras signal transduction pathway include soluble Raf, mitogen-activated protein kinase kinase (MEK), ERK, and the transcription factors Elk-1 and c-Fos, a nuclear proto-oncogene that regulates expression of cyclin-dependent kinases (CdK).Notes: 1) domains I and III are believed to be the primary ligand binding site. The “extended” or closed conformer of HER2 precludes ligand access; 2) the absence of the kinase domain (KD) on HER3 represents the impairment of this receptor; and 3) PI3K preferentially binds to phospho-HER3.
